Pathway figure: Cystine import is the rate-limiting step in glutathione biosynthesis
Paper: The Central Role of Amino Acids in Cancer Redox Homeostasis: Vulnerability Points of the Cancer Redox Code. Milica Vučetić, et al. Front Oncol. 2017;7:319. PMC5742588, F2
Possible Homo sapiens genes, matched automatically to the figure's text: SLC7A11

Caption: Cystine import is the rate-limiting step in glutathione biosynthesis. Cysteine can be synthesized within the cell through the trans-sulfuration pathway. However, this pathway is often insufficient in cancer cells and therefore cysteine must be imported. Different transporters are involved in the import of the reduced, cysteine (CySH), and oxidized, cystine (CySSCy) form of this semi-essential AA. The heavy-chain transporter subunit of system xc-light chain (xCT) seems to play a pivotal role in the import of CySSCy, the predominant form of cysteine in circulation. After import, CySSCy is reduced by cystine reductase and used for different purposes including GSH biosynthesis. Import of cysteine can occur via ASCT (alanine/serine/cysteine transporter) and other transporters (x).
